Just So Stories about the Evolution of Apoptosis
Just So Stories about the Evolution of Apoptosis. Douglas R. Green, et al. Curr Biol. ;26(13):R620-R627. PMC4972582, Figure 1

(A) In chordates, echinoderms, platyhelminths, and possibly other phyla, apoptotic conditions engage the members of the Bcl-2 family, which either promote (green) or inhibit (red) MOMP in response to activation of BH3-only proteins. MOMP results in the release of cytochrome c (cyt c) and other proteins of the intermembrane space. Cytochrome c binds to APAF1, which oligomerizes to create the apoptosome that in turn binds to and activates an initiator caspase. The initiator caspase cleaves and thereby activates executioner caspases. Both the initiator and executioner caspases are inhibited by an inhibitor of apoptosis protein (IAP). MOMP releases antagonists of the IAP (IAPi), permitting the executioner caspases to orchestrate apoptosis. Asterisks (*) refer to active caspases. (B) In nematodes, the anti-apoptotic Bcl-2 protein sequesters the APAF1 homolog. Apoptotic conditions induce expression of BH3-only proteins, which bind to the Bcl-2 protein, releasing the APAF1 homolog to form an apoptosome. This binds and thereby activates the caspase to promote apoptosis. (C) In Drosophila, the APAF1 homolog appears to spontaneously form an apoptosome, but the initiator caspase is inhibited by an IAP. Apoptotic conditions promote expression of IAPi, permitting the apoptosome to now activate the initiator caspase, which in turn cleaves and thereby activates executioner caspases, promoting apoptosis. Note that MOMP, upstream of caspase activation, occurs only in the pathway shown in (A).

Automatic matches of the figure's words to Homo sapiens gene names (unchecked): CASP14, CASP1, CASP2, CASP12, APAF1, CASP10, CASP3, BCL2, CASP5, CASP9, CASP7, CASP4, CASP6, CASP8
